A KEGG ortholog group

[Reactions catalysed]
  Starch <=> Cyclomaltodextrin (R11260)

[Pathways]
  Starch and sucrose metabolism (map00500)
  Metabolic pathways (map01100)

[Functional classification]
  Enzymes > 2. Transferases > 2.4  Glycosyltransferases > 2.4.1  Hexosyltransferases > 2.4.1.19  this ortholog

This ortholog is cyclomaltodextrin glucanotransferase.
KEGG ortholog K00701
Symbol: cgt
EC: 2.4.1.19

[Cross-references]
  GO: 0043895
  CAZy: GH13 CBM20

[References]
  Binder F et al. Cyclodextrin-glycosyltransferase from Klebsiella pneumoniae M5a1: cloning, nucleotide sequence and expression. Gene 47:269-77 (1986) PMID:2951300
  Bautista V et al. Cyclodextrin glycosyltransferase: a key enzyme in the assimilation of starch by the halophilic archaeon Haloferax mediterranei. Extremophiles 16:147-59 (2012) doi:10.1007/s00792-011-0414-z
